Target: SULT4A1
Organism: Homo sapiens
Identifier: Q9BR01
Protein name: Sulfotransferase 4A1

Regulation collected from pathway and interaction resources:
1. MAPK3 (Mitogen-activated protein kinase 3) inhibits SULT4A1 [PhosphoSite, RLIMS-P, SIGNOR, iPTMnet; PMID 19439498, 20920535]
2. AR (Androgen receptor) regulates transcription of SULT4A1 [HTRIdb; PMID 20610535]
3. CREB1 (Cyclic AMP-responsive element-binding protein 1) induces transcription of SULT4A1 [ExTRI, NTNU.Curated; PMID 20571078]
4. Phosphorylation at Thr11 by MAPK3 [PhosphoSite, RLIMS-P, SIGNOR; PMID 20920535]
5. Binding partners, no direction known: MAPK8IP3 [HINT, HuRI, IntAct; PMID 33961781, 32296183]; PIN1 [ELM, LMPID, Lit-BM-17; PMID 19439498, 20920535]; SULT4A1 [HINT, HuRI, IntAct; PMID 17425406, 19439498, 32296183]

Intercellular roles and location: intracellular